A mathematical model
Converted automatically from a diagram. The converter did not recognize some arrows, so a reaction below may stand for an inhibition or another kind of link.


Species
- SCO2: symbol species_0; initial 0; Ensembl ENSG00000130489
- COA6: symbol species_1; initial 0; Ensembl ENSG00000168275
- COX17: symbol species_2; initial 0; Ensembl ENSG00000138495
- PNKD: symbol species_3; initial 0; Ensembl ENSG00000127838
- SCO2: symbol species_4; initial 0; Ensembl ENSG00000130489
- Heme O: symbol species_5; initial 0; CHEBI:24480
- COX7B: symbol species_6; initial 0; Ensembl ENSG00000131174
- COX7C: symbol species_7; initial 0; Ensembl ENSG00000127184
- SURF1: symbol species_8; initial 0; Ensembl ENSG00000148290
- COX8A: symbol species_9; initial 0; Ensembl ENSG00000176340
- MT-CO2: symbol species_10; initial 0; Ensembl ENSG00000198712
- COX6B1: symbol species_11; initial 0; Ensembl ENSG00000126267
- MT-CO2: symbol species_12; initial 0; Ensembl ENSG00000198712
- TMEM177: symbol species_13; initial 0; Ensembl ENSG00000144120
- COX5B: symbol species_14; initial 0; Ensembl ENSG00000135940
- CMC1: symbol species_15; initial 0; Ensembl ENSG00000187118
- HIGD1A: symbol species_16; initial 0; Ensembl ENSG00000181061
- MT-CO2: symbol species_17; initial 0; Ensembl ENSG00000198712
- SURF1: symbol species_18; initial 0; Ensembl ENSG00000148290
- CMC1: symbol species_19; initial 0; Ensembl ENSG00000187118
- COX11: symbol species_20; initial 0; Ensembl ENSG00000166260
- COX10: symbol species_21; initial 0; Ensembl ENSG00000006695
- Heme A: symbol species_22; initial 0; CHEBI:24479
- COX8A: symbol species_23; initial 0; Ensembl ENSG00000176340
- COX16: symbol species_24; initial 0; Ensembl ENSG00000133983
- cec93: symbol species_25; initial 0
- NDUFA4: symbol species_26; initial 0; Ensembl ENSG00000189043
- COX5B: symbol species_27; initial 0; Ensembl ENSG00000135940
- a40e0: symbol species_28; initial 0
- SMIM20: symbol species_29; initial 0; Ensembl ENSG00000250317
- TACO1: symbol species_30; initial 0; Ensembl ENSG00000136463
- PET117: symbol species_31; initial 0; Ensembl ENSG00000232838
- COX6C: symbol species_32; initial 0; Ensembl ENSG00000164919
- MT-CO3: symbol species_33; initial 0; Ensembl ENSG00000198938
- fefbf: symbol species_34; initial 0
- COA3: symbol species_35; initial 0; Ensembl ENSG00000183978
- COX14: symbol species_36; initial 0; Ensembl ENSG00000178449
- SURF1: symbol species_37; initial 0; Ensembl ENSG00000148290
- COX16: symbol species_38; initial 0; Ensembl ENSG00000133983
- COX14: symbol species_39; initial 0; Ensembl ENSG00000178449
- e4503: symbol species_40; initial 0
- COX16: symbol species_41; initial 0; Ensembl ENSG00000133983
- TMEM177: symbol species_42; initial 0; Ensembl ENSG00000144120
- TACO1: symbol species_43; initial 0; Ensembl ENSG00000136463
- SMIM20: symbol species_44; initial 0; Ensembl ENSG00000250317
- SMIM20: symbol species_45; initial 0; Ensembl ENSG00000250317
- COX7B: symbol species_46; initial 0; Ensembl ENSG00000131174
- COX16: symbol species_47; initial 0; Ensembl ENSG00000133983
- COX6A1: symbol species_48; initial 0; Ensembl ENSG00000111775
- COX6A1: symbol species_49; initial 0; Ensembl ENSG00000111775
- f6130: symbol species_50; initial 0
- COX5B: symbol species_51; initial 0; Ensembl ENSG00000135940
- b29f7: symbol species_52; initial 0
- MT-CO1: symbol species_53; initial 0; Ensembl ENSG00000198804
- COX8A: symbol species_54; initial 0; Ensembl ENSG00000176340
- COX19: symbol species_55; initial 0; Ensembl ENSG00000240230
- COA3: symbol species_56; initial 0; Ensembl ENSG00000183978
- COX14: symbol species_57; initial 0; Ensembl ENSG00000178449
- COX20: symbol species_58; initial 0; Ensembl ENSG00000203667
- PET100: symbol species_59; initial 0; Ensembl ENSG00000229833
- COA6: symbol species_60; initial 0; Ensembl ENSG00000168275
- COX7C: symbol species_61; initial 0; Ensembl ENSG00000127184
- Heme B: symbol species_62; initial 0; CHEBI:26355
- COX6C: symbol species_63; initial 0; Ensembl ENSG00000164919
- COX8A: symbol species_64; initial 0; Ensembl ENSG00000176340
- COX7B: symbol species_65; initial 0; Ensembl ENSG00000131174
- a7ff8: symbol species_66; initial 0
- f4acc: symbol species_67; initial 0
- COX6C: symbol species_68; initial 0; Ensembl ENSG00000164919
- CMC1: symbol species_69; initial 0; Ensembl ENSG00000187118
- MT-CO3: symbol species_70; initial 0; Ensembl ENSG00000198938
- COX14: symbol species_71; initial 0; Ensembl ENSG00000178449
- CMC1: symbol species_72; initial 0; Ensembl ENSG00000187118
- MT-CO1: symbol species_73; initial 0; Ensembl ENSG00000198804
- COX7C: symbol species_74; initial 0; Ensembl ENSG00000127184
- TMEM177: symbol species_75; initial 0; Ensembl ENSG00000144120
- COX6C: symbol species_76; initial 0; Ensembl ENSG00000164919
- TACO1: symbol species_77; initial 0; Ensembl ENSG00000136463
- COA6: symbol species_78; initial 0; Ensembl ENSG00000168275
- Copper: symbol species_79; initial 0; CHEBI:30052
- COA3: symbol species_80; initial 0; Ensembl ENSG00000183978
- MT-CO1: symbol species_81; initial 0; Ensembl ENSG00000198804
- COX6B1: symbol species_82; initial 0; Ensembl ENSG00000126267
- COA3: symbol species_83; initial 0; Ensembl ENSG00000183978
- COX4I1: symbol species_84; initial 0; Ensembl ENSG00000131143
- COX20: symbol species_85; initial 0; Ensembl ENSG00000203667
- COX20: symbol species_86; initial 0; Ensembl ENSG00000203667
- CMC1: symbol species_87; initial 0; Ensembl ENSG00000187118
- COX6C: symbol species_88; initial 0; Ensembl ENSG00000164919
- bf476: symbol species_89; initial 0
- PNKD: symbol species_90; initial 0; Ensembl ENSG00000127838
- COX5A: symbol species_91; initial 0; Ensembl ENSG00000178741
- COX20: symbol species_92; initial 0; Ensembl ENSG00000203667
- PET100: symbol species_93; initial 0; Ensembl ENSG00000229833
- COX7A2: symbol species_94; initial 0; Ensembl ENSG00000112695
- d056f: symbol species_95; initial 0
- a66a9: symbol species_96; initial 0
- TACO1: symbol species_97; initial 0; Ensembl ENSG00000136463
- COX15: symbol species_98; initial 0; Ensembl ENSG00000014919
- COA6: symbol species_99; initial 0; Ensembl ENSG00000168275
- COX18: symbol species_100; initial 0; Ensembl ENSG00000163626
- TMEM177: symbol species_101; initial 0; Ensembl ENSG00000144120
- MT-CO1: symbol species_102; initial 0; Ensembl ENSG00000198804
- PET117: symbol species_103; initial 0; Ensembl ENSG00000232838
- COX20: symbol species_104; initial 0; Ensembl ENSG00000203667
- COX18: symbol species_105; initial 0; Ensembl ENSG00000163626
- ceaf9: symbol species_106; initial 0
- COX6A1: symbol species_107; initial 0; Ensembl ENSG00000111775
- MT-CO2: symbol species_108; initial 0; Ensembl ENSG00000198712
- SURF1: symbol species_109; initial 0; Ensembl ENSG00000148290
- COX14: symbol species_110; initial 0; Ensembl ENSG00000178449
- PET117: symbol species_111; initial 0; Ensembl ENSG00000232838
- COX7C: symbol species_112; initial 0; Ensembl ENSG00000127184
- COX6B1: symbol species_113; initial 0; Ensembl ENSG00000126267
- MT-CO1: symbol species_114; initial 0; Ensembl ENSG00000198804
- TMEM177: symbol species_115; initial 0; Ensembl ENSG00000144120
- PET100: symbol species_116; initial 0; Ensembl ENSG00000229833
- SCO2: symbol species_117; initial 0; Ensembl ENSG00000130489
- TACO1: symbol species_118; initial 0; Ensembl ENSG00000136463
- COA3: symbol species_119; initial 0; Ensembl ENSG00000183978
- MT-CO3: symbol species_120; initial 0; Ensembl ENSG00000198938
- TACO1: symbol species_121; initial 0; Ensembl ENSG00000136463
- COX7A2: symbol species_122; initial 0; Ensembl ENSG00000112695
- NDUFA4: symbol species_123; initial 0; Ensembl ENSG00000189043
- COX16: symbol species_124; initial 0; Ensembl ENSG00000133983
- COX5B: symbol species_125; initial 0; Ensembl ENSG00000135940
- cf448: symbol species_126; initial 0
- COA3: symbol species_127; initial 0; Ensembl ENSG00000183978
- PNKD: symbol species_128; initial 0; Ensembl ENSG00000127838
- SCO2: symbol species_129; initial 0; Ensembl ENSG00000130489
- PET100: symbol species_130; initial 0; Ensembl ENSG00000229833
- COX7A2: symbol species_131; initial 0; Ensembl ENSG00000112695
- COX20: symbol species_132; initial 0; Ensembl ENSG00000203667
- CMC1: symbol species_133; initial 0; Ensembl ENSG00000187118
- e235d: symbol species_134; initial 0
- MT-CO2: symbol species_135; initial 0; Ensembl ENSG00000198712
- COX7B: symbol species_136; initial 0; Ensembl ENSG00000131174
- MT-CO1: symbol species_137; initial 0; Ensembl ENSG00000198804
- SCO2: symbol species_138; initial 0; Ensembl ENSG00000130489
- PET117: symbol species_139; initial 0; Ensembl ENSG00000232838
- TACO1: symbol species_140; initial 0; Ensembl ENSG00000136463
- PNKD: symbol species_141; initial 0; Ensembl ENSG00000127838
- COX7B: symbol species_142; initial 0; Ensembl ENSG00000131174
- COA6: symbol species_143; initial 0; Ensembl ENSG00000168275
- COX7C: symbol species_144; initial 0; Ensembl ENSG00000127184
- COX8A: symbol species_145; initial 0; Ensembl ENSG00000176340
- COX5B: symbol species_146; initial 0; Ensembl ENSG00000135940
- COX14: symbol species_147; initial 0; Ensembl ENSG00000178449
- MT-CO2: symbol species_148; initial 0; Ensembl ENSG00000198712
- SMIM20: symbol species_149; initial 0; Ensembl ENSG00000250317

Reactions
1. id711b052a: TACO1 (species_118) => a66a9
2. idf6665851: Copper => e4503 + COX17
3. id505af4e0: e235d => cec93
   modifiers: a40e0, f6130, f4acc
4. idb7673c93: Heme A => a40e0
5. id155e39e6: Copper => a40e0 + COX17 + ceaf9
6. id654e1754: a66a9 => b29f7
   modifier: CMC1 (species_72)
7. id12e9bf46: cf448 => a7ff8
   modifier: NDUFA4 (species_26)
8. idd34e6970: e4503 => f6130
   modifier: fefbf
9. idae9f10fb (biochemical reaction): Heme B => Heme O + COX10
10. id7b03efdc (biochemical reaction): Heme O => Heme A + COX15
11. id729f1047: cec93 => cf448
   modifier: d056f
12. id50a1dfd: bf476 => e4503 + COX18 (species_100)
13. idc6563a4a: b29f7 => a40e0 + CMC1 (species_72)

This is Mitochondrial complex IV assembly (SBML model, repository wikipathways/sr24-curation).

Publication: PMID 30030361

Complex IV or cytochrome c oxidase (COX) catalyses the oxidation of cytochrome c and the reduction of oxygen to water, coupled to proton translocation. Mammalian cIV contains 13 subunits. MT-CO1 is the largest catalytic subunit. MT-CO2 is the second core subunit. MT-CO3, the third core subunit has no direct catalytic role. The supernumerary subunits do not seem to have a catalytic role, but are thought to be important for the stabilization and regulation of the catalytic core. Complex IV is the only OXPHOS complex containing tissue-specific and developmentally regulated isoforms.
[CATALYSIS:id4c77c81b] Invalid interaction type "CATALYSIS" as an output from reaction. [CATALYSIS:id713e3072] Invalid interaction type "CATALYSIS" as an output from reaction. [CATALYSIS:idfc818c23] Invalid interaction type "CATALYSIS" as an output from reaction. [BINDING:b3efd] Invalid interaction type as an input to reaction. [BINDING:ida7f65032] Invalid interaction type as an input to reaction. [BINDING:idcfb211a9] Invalid interaction type as an input to reaction. [CATALYSIS:id89e8ed4f] Invalid interaction type "CATALYSIS" as an output from reaction. [CATALYSIS:id494fb373] Invalid interaction type "CATALYSIS" as an output from reaction. [BINDING:id64c73795] Invalid interaction type as an input to reaction. [BINDING:idcfc908bb] Invalid interaction type as an input to reaction. [BINDING:idfd55b3a6] Invalid interaction type as an input to reaction. [BINDING:id99849837] Invalid interaction type as an input to reaction. [HeterodimerAssociationReaction:id12e9bf46] Reaction should contain at least 2 reactants. GraphId: id12e9bf46 [HeterodimerAssociationReaction:id505af4e0] Reaction should contain at least 2 reactants. GraphId: id505af4e0 [HeterodimerAssociationReaction:idd34e6970] Reaction should contain at least 2 reactants. GraphId: idd34e6970 [HeterodimerAssociationReaction:idc6563a4a] Reaction should contain at least 2 reactants. GraphId: idc6563a4a [HeterodimerAssociationReaction:id729f1047] Reaction should contain at least 2 reactants. GraphId: id729f1047 [HeterodimerAssociationReaction:id155e39e6] Reaction should contain at least 2 reactants. GraphId: id155e39e6 [HeterodimerAssociationReaction:idf6665851] Reaction should contain at least 2 reactants. GraphId: idf6665851 [HeterodimerAssociationReaction:idb7673c93] Reaction should contain at least 2 reactants. GraphId: idb7673c93 [HeterodimerAssociationReaction:id50a1dfd] Reaction should contain at least 2 reactants. GraphId: id50a1dfd [HeterodimerAssociationReaction:id654e1754] Reaction should contain at least 2 reactants. GraphId: id654e1754 [HeterodimerAssociationReaction:id711b052a] Reaction should contain at least 2 reactants. GraphId: id711b052a [Complex:dbcb5] Empty element is invalid [Complex:a1343] Empty element is invalid [Complex:a50c7] Empty element is invalid [Complex:fdc26] Empty element is invalid [Complex:b5b5c] Empty element is invalid [Complex:fac64] Empty element is invalid [Complex:d4eb1] Empty element is invalid [Complex:a9d84] Empty element is invalid [Complex:e448b] Empty element is invalid [Complex:fc325] Empty element is invalid [Complex:c37b0] Empty element is invalid